Ctsk (MGI:MGI:107823)
Organism: Mus musculus
Type: Gene Ontology causal activity model

Annotated activities:
- Ctsk has cysteine-type peptidase activity [sequence orthology: PMID 19834056]
- Ctsk acts causally upstream of or within bone resorption [mutant phenotype: PMID 19834056]
- Ctsk acts causally upstream of or within collagen catabolic process [sequence orthology: PMID 19834056]
- Ctsk acts causally upstream of or within negative regulation of cartilage development [mutant phenotype: PMID 19834056]
Other statements:
- Ctsk (located in lysosome) [direct assay: PMID 29514215]